Pathway figure: The potential roles of miR-M4-5p and miR-K12-11 in regulating the TGFB signaling pathway and promoting tumorigenesis
Paper: A Tiny RNA that Packs a Big Punch: The Critical Role of a Viral miR-155 Ortholog in Lymphomagenesis in Marek’s Disease. Guoqing Zhuang, et al. Front Microbiol. 2017;8:1169. PMC5483433, F2
Text mining of the figure suggests these Homo sapiens genes: LTBP1, TGFB1, SMAD2, SMAD3, SMAD5
Text mining of the figure suggests these Mus musculus genes: Ltbp1, Tgfb1, Myc, Smad2, Smad3, Smad5

Caption: Schematic of the potential roles of miR-M4-5p and miR-K12-11 in regulating the TGF-β signaling pathway and promoting tumorigenesis. (A) In normal cell metabolism (blue arrows), c-Myc is down regulated by the phosphorylated SMAD2/3 complex, which is induced by LTBP1 binding to its receptor. During GaHV2 infection (red arrows), miR-M4-5p suppresses the expression levels of LTBP1, leading to reduction of the active SMAD2/3 complex, inducing increased expression of c-Myc. The potential combination of c-Myc and the GaHV2-specific oncoprotein, MEQ, promotes cellular transformation. (B) In normal cell metabolism (blue arrows), activated SMAD5 inhibits target gene expression. During KSHV infection (red arrows), miR-K12-11 inhibits the expression of SMAD5. Through abolishing the TGF-β signaling pathway, miR-K12-11 blocks cell cycle arrest to promote cellular transformation. (A,B) are adapted from and , respectively.
